A KEGG ortholog group

## Pathways
Ribosome (map03010)

## Functional classification
KEGG Orthology (KO) > Brite Hierarchies > Protein families: genetic information processing > Ribosome
Ribosome > Ribosomal proteins > Mitochondria/ Chloroplast > Large subunit
Ribosome > Ribosomal proteins > Bacteria > Large subunit
Ribosome > Ribosomal proteins > Archaea > Large subunit
Ribosomal proteins [br01610.html] > Ribosomal proteins in prokaryotes and eukaryotes

Name of this ortholog: large subunit ribosomal protein L30
KEGG ortholog K02907
Symbol: RP-L30, MRPL30, rpmD

## Genes in model organisms
Homo sapiens (human): MRPL30
Mus musculus (house mouse): Mrpl30
Drosophila melanogaster (fruit fly): mRpL30
Caenorhabditis elegans (nematode): mrpl-30
Saccharomyces cerevisiae (budding yeast): MRPL33
Arabidopsis thaliana (thale cress): AT5G55140
Escherichia coli K-12 MG1655: rpmD
Bacillus subtilis subsp. subtilis 168: rpmD
Rattus norvegicus (rat): Mrpl30
Danio rerio (zebrafish): mrpl30
Schizosaccharomyces pombe (fission yeast): mrpl33
Oryza sativa japonica (Japanese rice): 4340949, 4344476
Mycobacterium tuberculosis H37Rv: rpmD
Pseudomonas aeruginosa PAO1: rpmD

## Cross-references
COG: COG1841
GO: 0005762 0022625

## References
Arnold RJ and Reilly JP. Observation of Escherichia coli ribosomal proteins and their posttranslational modifications by mass spectrometry. Anal Biochem 269:105-12 (1999) doi:10.1006/abio.1998.3077
Kang W et al. Cloning and analysis of the nuclear gene for YmL33, a protein of the large subunit of the mitochondrial ribosome in Saccharomyces cerevisiae. J Bacteriol 173:4013-20 (1991) PMID:2061283
